Compound: 3,3',5,5'-Tetrachloro-4,4'-biphenyldiol
KEGG compound C14194

[Properties]
- Formula: C12H6Cl4O2
- Exact mass: 321.9122
- Mol weight: 323.98

[Cross-references]
- CAS: 13049-13-3
- PubChem: 7847004
- PDB-CCD: PCQ[PDBj]
- NIKKAJI: J530.167J
